Pathway: glycine biosynthesis
Organism: Cupriavidus pinatubonensis (strain JMP 134 / LMG 1197) (Cupriavidus necator (strain JMP 134))

Class: Amino-acid biosynthesis

Sub-pathway: glycine from L-serine
Step 1 of 1: Serine hydroxymethyltransferase 1, gene glyA1 (Reut_A0790), UniProt Q474L3, EC 2.1.2.1
  (6R)-5,10-methylene-5,6,7,8-tetrahydrofolate + glycine + H2O = (6S)-5,6,7,8-tetrahydrofolate + L-serine [RHEA:15481]
  Cofactors: pyridoxal 5'-phosphate
  Location: Cytoplasm
  Function: Catalyzes the reversible interconversion of serine and glycine with tetrahydrofolate (THF) serving as the one-carbon carrier. This reaction serves as the major source of one-carbon groups required for the biosynthesis of purines, thymidylate, methionine, and other important biomolecules. Also exhibits THF-independent aldolase activity toward beta-hydroxyamino acids, producing glycine and aldehydes, via a retro-aldol mechanism.
  Evidence for the pathway: by sequence model
Step 1 of 1: Serine hydroxymethyltransferase 2, gene glyA2 (Reut_B4822), UniProt Q46RR4, EC 2.1.2.1
  (6R)-5,10-methylene-5,6,7,8-tetrahydrofolate + glycine + H2O = (6S)-5,6,7,8-tetrahydrofolate + L-serine [RHEA:15481]
  Cofactors: pyridoxal 5'-phosphate
  Location: Cytoplasm
  Evidence for the pathway: by sequence model
